Candidate Homo sapiens genes, from OCR of the figure and alias matching: SMAD2, EGFR, SMAD3, SMAD4

Caption: HER2/epidermal growth factor receptor (EGFR) signalling pathway in breast cancer. The HER2/EGFR signalling pathway in breast cancer involves the activation of HER2 and EGFR, which are tyrosine kinase receptors. When these receptors are overexpressed or mutated, they dimerise and activate downstream signalling cascades, including the PI3K/AKT and MAPK pathways. This leads to increased cell proliferation, survival, and metastasis. HER2-positive breast cancers are particularly aggressive but can be targeted with therapies like trastuzumab and pertuzumab, which block HER2 signalling
Paper: Advancements in Understanding the Hide-and-Seek Strategy of Hibernating Breast Cancer Cells and Their Implications in Oncology from a Broader Perspective: A Comprehensive Overview. Aiman Al-Ruwishan, et al. Curr Issues Mol Biol. 2024 Aug;46(8). PMC11352233, F7
Pathway figure: HER2/epidermal growth factor receptor (EGFR) signalling pathway in breast cancer
